intracellular multiplication protein IcmR
KEGG ortholog K12220
Symbol: icmR

[Functional classification]
KEGG Orthology (KO) > Brite Hierarchies > Protein families: signaling and cellular processes > Secretion system
Secretion system > Type IV secretion system > Icm/Dot secretion system protein

[Cross-references]
TC: 3.A.7.9.1
